hsa-miR-548aw
Homo sapiens, miRTarBase

Content: experimentally tested microRNA to target interactions; genes are those of the organism named

Weak evidence from HITS-CLIP, PMID 19536157 (6):
- ARMC10 (armadillo repeat containing 10)
- CD209 (CD209 molecule)
- CHERP (calcium homeostasis endoplasmic reticulum protein)
- HNRNPA3 (heterogeneous nuclear ribonucleoprotein A3)
- MUC21 (mucin 21, cell surface associated)
- TMTC1 (transmembrane O-mannosyltransferase targeting cadherins 1)

Weak evidence from HITS-CLIP, PMID 21572407 (4):
NWD1, PPFIBP1, SLC30A7, WNK3

Weak evidence from HITS-CLIP, PMID 23313552 (9):
CAMSAP1, KIAA0513, FKBP15, SPIN4, CNEP1R1, FOXRED2, SNX19, UBXN7, AMMECR1L

Weak evidence from HITS-CLIP, PMID 23706177 (2):
MTHFD1, DIP2A

Weak evidence from HITS-CLIP, PMID 23824327 (28):
- B3GNT6 (UDP-GlcNAc:betaGal beta-1,3-N-acetylglucosaminyltransferase 6)
- PRRC2B (proline rich coiled-coil 2B)
- PEX26 (peroxisomal biogenesis factor 26)
- JCAD (junctional cadherin 5 associated)
- ZBTB33 (zinc finger and BTB domain containing 33)
- PTPN14 (protein tyrosine phosphatase non-receptor type 14)
- TAOK3 (TAO kinase 3)
- NHLRC2 (NHL repeat containing 2)
- ENAH (ENAH actin regulator)
- ODF4 (outer dense fiber of sperm tails 4)
- LIMD1 (LIM domain containing 1)
- RAB30 (RAB30, member RAS oncogene family)
- EMP2 (epithelial membrane protein 2)
- MAPK14 (mitogen-activated protein kinase 14)
- EEF1AKMT2 (EEF1A lysine methyltransferase 2)
- EPHB1 (EPH receptor B1)
- ZNF429 (zinc finger protein 429)
- C19orf44 (chromosome 19 open reading frame 44)
- ZZZ3 (zinc finger ZZ-type containing 3)
- RAB23 (RAB23, member RAS oncogene family)
- HSD17B12 (hydroxysteroid 17-beta dehydrogenase 12)
- AUTS8 (Autism, susceptibility to, 8)
- PYCARD (PYD and CARD domain containing)
- UNC5D (unc-5 netrin receptor D)
- DCTN5 (dynactin subunit 5)
- MLLT6 (MLLT6, PHD finger containing)
- SPOP (speckle type BTB/POZ protein)
- VCF1 (VCP nuclear cofactor family member 1)

Weak evidence from HITS-CLIP, PMID 27418678 (2):
- IGSF10 (immunoglobulin superfamily member 10)
- PHIP (PHIP subunit of CUL4-Ring ligase complex)

Weak evidence from HITS-CLIP, PMID 28735896 (1):
- CPE (carboxypeptidase E)

Weak evidence from PAR-CLIP, PMID 20371350 (22):
HCFC2, ZNF680, CCDC80, MATCAP2, NFYA, CLVS2, ZMYND11, AKAP10, ZNF107, ZDHHC18, ACVR2A, MAPK8, HSPA13, FZD5, GDNF, CBX3, CEP43, TMPPE, RPLP0, AKR7A2, KCNJ2, TMEM41A

Weak evidence from PAR-CLIP, PMID 21572407 (67):
ABHD2, ACBD5, AGO3, AP5Z1, ARC, ARHGAP12, ARL8A, BMP3, CALM1, CEP55, CFL2, CHEK2, CHIC1, CIDEC, CYP2U1, DBN1, E2F8, EDEM1, ELMOD2, ENPP4, ESYT1, ETS2, EVI5L, FBXO8, GATA6,
GIGYF1, GNPTAB, HBP1, HNRNPF, ITGA2, LCLAT1, MARCKS, MAVS, MBNL1, MBNL3, MCC, MFF, MLEC, MYBL1, MYZAP, NDRG1, NKAPD1, PAICS, POGZ, PRKACB, RCAN2, REL, RORA, SAMD8, SFTPA1,
SLC6A8, STOX2, TENT2, TNFRSF11A, TRIM33, UCK2, USP13, WASL, WBP4, WDR26, WDR81, ZBTB18, ZNF367, ZNF598, ZNF678, ZNF772, ZXDA

Weak evidence from PAR-CLIP, PMID 22012620 (18):
- ADARB2 (adenosine deaminase RNA specific B2 (inactive))
- GLP2R (glucagon like peptide 2 receptor)
- RAVER2 (ribonucleoprotein, PTB binding 2)
- GRAMD4 (GRAM domain containing 4)
- ADSS2 (adenylosuccinate synthase 2)
- TLNRD1 (talin rod domain containing 1)
- NUP58 (nucleoporin 58)
- GAS7 (growth arrest specific 7)
- CCNL2 (cyclin L2)
- COA5 (cytochrome c oxidase assembly factor 5)
- LINC00598 (long independently transcribed non-coding RNA 598)
- DIPK1C (divergent protein kinase domain 1C)
- RAB8B (RAB8B, member RAS oncogene family)
- ZNF93 (zinc finger protein 93)
- MALT1 (MALT1 paracaspase)
- LINC02873 (long independently transcribed non-coding RNA 2873)
- ANKRD50 (ankyrin repeat domain 50)
- MRPL17 (mitochondrial ribosomal protein L17)

Weak evidence from PAR-CLIP, PMID 22100165 (6):
POLI, CRYBG3, ZNF701, OTUD7A, FOXP1, ZNF525

Weak evidence from PAR-CLIP, PMID 23446348 (33):
SF3B3, MED12L, MOB1B, PSMA2, RAN, AGFG1, LNPEP, F8A2, IMPA1, SPART, KPNA6, RRAGD, LDLR, UBN2, QKI, SLC30A4, ITM2C, F8A3, ERCC4, PPTC7, ZNF154, SMAD4, ELOVL5, ASGR2, RNF111,
RNF11, GRB10, FYRD1, CREBL2, MCRIP2, NIPA1, CEP350, VMA21

Weak evidence from PAR-CLIP, PMID 23592263 (48):
- ANKRD11 (ankyrin repeat domain 11)
- ARL5B (ARF like GTPase 5B)
- ARPP19 (cAMP regulated phosphoprotein 19)
- ATF7IP (activating transcription factor 7 interacting protein)
- ATP6V1B2 (ATPase H+ transporting V1 subunit B2)
- BLCAP (BLCAP apoptosis inducing factor)
- BRWD3 (bromodomain and WD repeat domain containing 3)
- BTF3L4 (basic transcription factor 3 like 4)
- CCNA2 (cyclin A2)
- CCND2 (cyclin D2)
- CGAS (cyclic GMP-AMP synthase)
- CNOT4 (CCR4-NOT transcription complex subunit 4)
- DDX39B (DExD-box helicase 39B)
- DICER1 (dicer 1, ribonuclease III)
- DLG5 (discs large MAGUK scaffold protein 5)
- EIF4EBP2 (eukaryotic translation initiation factor 4E binding protein 2)
- ELL2 (elongation factor for RNA polymerase II 2)
- EOGT (EGF domain specific O-linked N-acetylglucosamine transferase)
- FZD6 (frizzled class receptor 6)
- GMFB (glia maturation factor beta)
- H3-3B (H3.3 histone B)
- H3-5 (H3.5 histone)
- KIF13A (kinesin family member 13A)
- LPP (LIM domain containing preferred translocation partner in lipoma)
- MIGA2 (mitoguardin 2)
- MMGT1 (membrane magnesium transporter 1)
- MTMR6 (myotubularin related protein 6)
- NFIB (nuclear factor I B)
- PATL1 (PAT1 homolog 1, processing body mRNA decay factor)
- PDRG1 (p53 and DNA damage regulated 1)
- PITPNA (phosphatidylinositol transfer protein alpha)
- PPP2R5E (protein phosphatase 2 regulatory subunit B'epsilon)
- PTGES2 (prostaglandin E synthase 2)
- RGS16 (regulator of G protein signaling 16)
- SEC23A (SEC23 homolog A, COPII component)
- SELENOT (selenoprotein T)
- SGK1 (serum/glucocorticoid regulated kinase 1)
- SLC48A1 (solute carrier family 48 member 1)
- SMG1 (SMG1 nonsense mediated mRNA decay associated PI3K related kinase)
- SOX4 (SRY-box transcription factor 4)
- STX16 (syntaxin 16)
- STX6 (syntaxin 6)
- TMBIM6 (transmembrane BAX inhibitor motif containing 6)
- WDR45B (WD repeat domain 45B)
- WNT7B (Wnt family member 7B)
- YY1 (YY1 transcription factor)
- ZBTB38 (zinc finger and BTB domain containing 38)
- ZFYVE26 (zinc finger FYVE-type containing 26)

Weak evidence from PAR-CLIP, PMID 23708386 (1):
ROCK1

Weak evidence from PAR-CLIP, PMID 24398324 (11):
- CCNL1 (cyclin L1)
- G3BP2 (G3BP stress granule assembly factor 2)
- NBPF11 (NBPF member 11)
- PLEKHF2 (pleckstrin homology and FYVE domain containing 2)
- PPP1R15B (protein phosphatase 1 regulatory subunit 15B)
- PTBP2 (polypyrimidine tract binding protein 2)
- SEMA4C (semaphorin 4C)
- SKIL (SKI like proto-oncogene)
- SMCR8 (SMCR8-C9orf72 complex subunit)
- TUBB2A (tubulin beta 2A class IIa)
- UQCRFS1 (ubiquinol-cytochrome c reductase, Rieske iron-sulfur polypeptide 1)

Weak evidence from PAR-CLIP, PMID 26701625 (5):
- SECISBP2L (SECIS binding protein 2 like)
- FXR1 (FMR1 autosomal homolog 1)
- ZBTB7B (zinc finger and BTB domain containing 7B)
- MYH9 (myosin heavy chain 9)
- EREG (epiregulin)

Weak evidence from PAR-CLIP, PMID 27292025 (4):
ATP6V0E1, CAMK2N1, RTL8C, SP140L
